Reaction: L-Leucine <-> D-Leucine (SABIO-RK)

Pyrococcus horikoshii: amino-acid racemase (EC 5.1.1.10), PH0138 (O57878). Source: First characterization of an archaeal amino acid racemase with broad substrate specificity from the hyperthermophile Pyrococcus horikoshii OT-3 (PMID 28343923).
  - L-Leucine => D-Leucine; cofactor Pyridoxal phosphate; rate law Michaelis-Menten; recombinant; 80 °C; kcat/Km(L-Leucine) 1.19e+04 ± 776 M^-1 s^-1, Vmax 0.0006483 ± 1.415e-05 mol s^-1 g^-1, concentration(Pyridoxal phosphate) 4e-05 M, Km(L-Leucine) 0.00495 ± 0.000304 M, concentration(unknown compound) 10 mg/ml, concentration(L-Leucine) 0.002 to 0.02 M
  - D-Leucine => L-Leucine; cofactor Pyridoxal phosphate; rate law Michaelis-Menten; recombinant; 80 °C; kcat/Km(D-Leucine) 1.84e+04 ± 848 M^-1 s^-1, concentration(unknown compound) 0.01 mg/ml, concentration(Pyridoxal phosphate) 4e-05 M, Km(D-Leucine) 0.00419 ± 0.000182 M, concentration(D-Leucine) 0.002 to 0.02 M, Vmax 0.0008483 ± 1.213e-05 mol s^-1 g^-1